1,4-dioxane
Bos taurus, Comparative Toxicogenomics Database, MeSH C025223

1,4-dioxane affects the activity of protein:
- CTRB1 (PMID 11162681)

Interactions in context:
- 1,4-dioxane affects the reaction [CTRB1 protein binds to Water] (PMID 15882959)
- CTRB1 protein binds to 1,4-dioxane (PMID 15882959)
